sn-glycerol 3-phosphate(in) + phosphate(out) = sn-glycerol 3-phosphate(out) + phosphate(in)
Rhea reaction RHEA:29015

Left side:
- sn-glycerol 3-phosphate [sn-glycerol 3-phosphate(2−)] (inside): CHEBI:57597; formula C3H7O6P, charge -2; SMILES O=P([O-])([O-])OC[C@H](O)CO
- phosphate [hydrogenphosphate] (outside): CHEBI:43474; formula HO4P, charge -2; SMILES O=P([O-])([O-])O
Right side:
- sn-glycerol 3-phosphate [sn-glycerol 3-phosphate(2−)] (outside): CHEBI:57597; formula C3H7O6P, charge -2; SMILES O=P([O-])([O-])OC[C@H](O)CO
- phosphate [hydrogenphosphate] (inside): CHEBI:43474; formula HO4P, charge -2; SMILES O=P([O-])([O-])O
Reaction SMILES (left to right): O=P([O-])([O-])OC[C@H](O)CO.O=P([O-])([O-])O>>O=P([O-])([O-])OC[C@H](O)CO.O=P([O-])([O-])O
Status: approved, transport across a membrane, chemically balanced.
Cross-references: EcoCyc TRANS-RXN-22; MetaCyc TRANS-RXN-22

Literature: PMID:12893936, PMID:8282692, PMID:7836304, PMID:8416912
